EC 3.1.27.7: ribonuclease F (BRENDA)
Reaction: endonucleolytic cleavage of RNA precursor into two, leaving 5'-hydroxy and 3'-phosphate groups
Class: Hydrolases > Acting on ester bonds > Endoribonucleases producing 3'-phosphomonoesters
Synonyms: ribonuclease F

Gurevitz, M.; Watson, N.; Apirion, D. A cleavage site of ribonuclease F. A putative processing endoribonuclease from Escherichia coli (1982), Eur. J. Biochem., 124, 553-559.
Organisms: Escherichia coli
Natural substrates and products: tRNA precursors + H2O -> 3'-phosphooligonucleotides
Substrates and products: tRNA precursors + H2O -> 3'-phosphooligonucleotides (cleavage near the 3'-end of tRNAs); tRNA precursors + H2O -> 3'-phosphooligonucleotides (preferential cleavage between a cytosine and an adenine moiety)
Thermal stability: 90 °C (slowly inactivated at this temperature, after 50 min 50% of activity remained)
Purification: partial purification

Watson, N.; Apirion, D. Ribonuclease F, a putative processing endoribonuclease from Escherichia coli (1981), Biochem. Biophys. Res. Commun., 103, 543-551.
Organisms: Escherichia coli
Natural substrates and products: tRNA precursors + H2O -> 3'-phosphooligonucleotides
Substrates and products: tRNA precursors + H2O -> 3'-phosphooligonucleotides (cleavage within a possible stem-loop at the border between ds and ss regions); tRNA precursors + H2O -> 3'-phosphooligonucleotides (cleavage near the 3'-end of tRNAs)
Metals and ions: K+ (stimulating, optimum: 150-200 mM); Na+ (stimulating, optimum: 150-200 mM); NH4+ (stimulating, optimum: 150-200 mM)
pH optimum: 6.8-7.6
pH range: 5-9
Temperature range: 60 °C (enzyme is active up to this temperature, above: spontaneous substrate-breakdown)
Storage: -70°C, 0.44 mg protein per ml, 1.5 ml aliquots
Purification: partial purification

Banerjee, D.K.; Baksi, K.; Gottesmann, M.M. Genetic evidence that action of cAMP-dependent protein kinase is not an obligatory step for antiviral and antiproliferative effects of human interferon in chinese hamster ovary cells (1983), Virology, 129, 230-238.
Organisms: Cricetulus griseus
Activators (+): 2',5'-Oligoadenylate
Source tissue: ovary

Rappoport, S.; Arad, G.; Lapidot, Y.; Panet, A. Activation of ribonuclease F by the two isomers (2¦-5¦)oligoadenylate and (3¦-5¦)oligoadenylate (1982), FEBS Lett., 149, 47-50.
Organisms: Mus musculus
Activators (+): 2',5'-Oligoadenylate (50% activation at 0.0000008 M); 3',5'-oligoadenylate (50% activation at 0.000004 M)
Source tissue: L-cell (cell line)

Epstein, D.A.; Czarniecki, C.W.; Jacobsen, H.; Friedmann, R.M.; Panet, A. A mouse cell line, which is unprotected by interferon against lytic virus infection, lacks ribonuclease F activity (1981), Eur. J. Biochem., 118, 9-15.
Organisms: Mus musculus
Activators (+): 2',5'-Oligoadenylate